Dysregulated androgen synthesis and anti-androgen resistance in advanced prostate cancer
Dysregulated androgen synthesis and anti-androgen resistance in advanced prostate cancer. Cameron M Armstrong, et al. Am J Clin Exp Urol. 2021;9(4):292-300. PMC8446765, F1

Schematic depicting the androgen synthesis pathway with key enzymes and their experimental and FDA approved inhibitors. Inhibitors block activity of all reactions in their corresponding color.

Possible Homo sapiens genes, matched automatically to the figure's text: STS, CYP17A1, AKR1C3
